ODF2 (Homo sapiens): relations recorded in Comparative Toxicogenomics Database
This database curates links between chemicals and genes. Its gene-to-gene pairs are inferred by rule, often only because both genes are linked to the same chemical, so the cited papers may not show a direct effect.

ODF2 has its expression controlled by INS [PMID 28628672].
ODF2 is affected by 3-isobutyl-1-methyl-7H-xanthine [PMID 28628672]; Aflatoxin B2 alpha [PMID 30157460]; CGP 52608 [PMID 28238834]; Enterolactone [PMID 19167446]; Resveratrol [PMID 23557933]; acrolein [PMID 32699268, 32845096]; aflatoxin B1 [PMID 19770486, 22100608, 30157460]; all-trans-retinoic acid [PMID 33167477]; alpha-pinene [PMID 32699268]; atrazine [PMID 22378314]; benzo[a]pyrene [PMID 30157460]; bisphenol A [PMID 23798566, 32156529, 33221593, 33670352]; bisphenol F [PMID 28628672]; butanal [PMID 26079696]; carbamazepine [PMID 25979313]; coumestrol [PMID 19167446]; cyclosporin A [PMID 20106945, 25562108]; dexamethasone [PMID 28628672]; dicrotophos [PMID 28302478]; doxorubicin [PMID 29803840]; hydrogen peroxide [PMID 20044591]; indometacin [PMID 28628672]; lead(0) [PMID 28903495]; metolachlor [PMID 34516295]; ozone [PMID 32699268, 32845096].
ODF2 is affected by paracetamol [PMID 22230336, 29067470]; perfluorohexanesulfonic acid [PMID 25812627]; perfluorononanoic acid [PMID 25812627]; perfluorooctane-1-sulfonic acid [PMID 25812627]; perfluorooctanoic acid [PMID 25812627]; ribonucleotide; valproic acid [PMID 25979313, 29154799]; volatile organic compound [PMID 32699268].
ODF2 is in a complex with RORA.